Pathway: spermidine biosynthesis
Organism: Alkaliphilus oremlandii (strain OhILAs) (Clostridium oremlandii (strain OhILAs))

Class: Amine and polyamine biosynthesis

Sub-pathway: spermidine from putrescine
Step 1 of 1: Polyamine aminopropyltransferase, gene speE (Clos_0384), UniProt A8MLM9, EC 2.5.1.16
  S-adenosyl 3-(methylsulfanyl)propylamine + putrescine = S-methyl-5'-thioadenosine + spermidine + H(+) [RHEA:12721]
  Location: Cytoplasm
  Evidence for the pathway: by sequence model
